# acpT, 4'-phosphopantetheinyl transferase (Escherichia coli K-12)

Lipid-related gene in the LIPID MAPS Proteome Database (LMP007736). Gene ID 947979. UniProt P37623.

Synonyms: ECK3459; JW3440; yhhU
Summary: A nonsense mutation making a truncated YejM causes increased outer membrane permeability,TS growth, and reduced of lipid A synthesis; these phenotypes, and the lethality of a null mutation, are suppressible by a multicopy acpT clone (Hirvas, 1997; De Lay, 2008). [More information is available at EcoGene: EG12221]. The carrier protein substrates of AcpT have been identified in Escherichia coli O157:H7 strain EDL933 as Z4853 and Z4854, two proteins in O-island 138 which appears to contain genes for fatty-acid biosynthesis . [More information is available at EcoCyc: EG12221].